Characterization of the Bubblegum acyl-CoA synthetase of Microchloropsis gaditana
Characterization of the Bubblegum acyl-CoA synthetase of Microchloropsis gaditana. Elodie Billey, et al. Plant Physiol. 2021 Mar;185(3):815-835. PMC8133546, F1

Central role of acyl-CoAs in cell metabolism. A, In this simplified scheme, acyl-CoAs are initially generated from FAs synthesized de novo by the action of specific ACSs. B, Acyl-CoAs can be esterified to the sn-1 and sn-2 position of G3P, thus generating phosphatidic acid, which serves as a substrate for DAG and other membrane glycerolipids. Some specific acyl-CoAs, such as 18:3-CoA, can be further elongated and transferred to specific glycerolipids for additional desaturations (dashed lines), thus producing very-long chain polyunsaturated FAs (VLC-PUFAs). C, Acyl-CoAs can be esterified to the sn-3 position of DAG to form TAG. D, Furthermore, acyl-CoAs can be used for the synthesis of a variety of other acyl-molecules, such as sphingolipids, acylated proteins, sterol esters, and signaling molecules. E, In this scheme, FAs hydrolyzed from membrane glycerolipids or TAG can re-enter the pool of acyl-CoAs by the action of other specific ACSs. F, Eventually, acyl-CoAs can be degraded via the beta-oxidation pathway occurring in mitochondria and/or peroxisomes. Adapted from .
